a cis-delta15-3-hydroxyC34:1-[acp] (cpd28448) in ModelSEED biochemistry

formula C48H90N3O10PR2S, charge 0; SMILES *[NH2+][C@@H](COP(=O)([O-])OCC(C)(C)[C@@H](O)C(=O)NCCC(=O)NCCSC(=O)C[C@H](O)CCCCCCCCCCC/C=C\CCCCCCCCCCCCCCCCCC)C(*)=O

Synonyms: cis-delta15-3-hydroxygheddoyl-ACPs

MetaCyc cis-delta15-3-hydroxygheddoyl-ACPs

Formed in:
- NADPH + H+ + a cis-delta15-3-oxo-C34:1-[acp] <=> NADP + a cis-delta15-3-hydroxyC34:1-[acp] (rxn26632, EC 1.1.1.100)
Consumed in:
- a cis-delta15-3-hydroxyC34:1-[acp] <=> H2O + a trans-delta2-cis-delta15-C34:2-[acp] (rxn26642)